Olfr936 (MGI:MGI:3030770)
GO-CAM causal activity model. Organism: Mus musculus.

Annotated activities:
- Or8g22 acts causally upstream of or within G protein-coupled receptor signaling pathway [PMID 14611657]
- Or8g22 acts causally upstream of or within sensory perception of smell [PMID 14611657]
- Or8g22 has olfactory receptor activity [PMID 14611657]
Other statements:
- Or8g22 (located in membrane) [PMID 14611657]